5-methoxy-6-methylbenzimidazolyl cobamide 5'-phosphate (cpd35689) in ModelSEED biochemistry

formula C72H99CoN18O21P2, charge -2, mass 1673.56; SMILES COc1cc2c(cc1C)n1c[n+]2[Co-3]234([CH2][C@H]5O[C@@H](n6cnc7c(N)ncnc76)[C@H](O)[C@@H]5O)[N]5C6=C(C)C7=[N+]2C(=CC2=[N+]3C(=C(C)C3=[N+]4[C@@](C)([C@H]5[C@H](CC(N)=O)[C@@]6(C)CCC(=O)NC[C@@H](C)OP(=O)([O-])O[C@H]4[C@@H](O)[C@@H]1O[C@@H]4COP(=O)([O-])[O-])[C@@](C)(CC(N)=O)[C@@H]3CCC(N)=O)[C@@](C)(CC(N)=O)[C@@H]2CCC(N)=O)C(C)(C)[C@@H]7CCC(N)=O; InChIKey BJPVZZGWVLYHJG-CRNCEFDCSA-J

Synonyms: Coalpha-[alpha-(5-methoxy-6-methylbenzimidazolyl)]-Cobeta-adenosylcobamide 5'-phosphate

MetaCyc CPD-20836

Formed in:
- Adenosylcobinamide-GDP + 5-methoxy-6-methylbenzimidazole ribotide phosphate <=> 2 H+ + GMP + 5-methoxy-6-methylbenzimidazolyl cobamide 5'-phosphate (rxn42470, EC 2.7.8.26)
Consumed in:
- H2O + 5-methoxy-6-methylbenzimidazolyl cobamide 5'-phosphate <=> Phosphate + 5-methoxy-6-methylbenzimidazolyl cobamide (rxn45140)